HSD17B11 (Homo sapiens): relations recorded in HumanCyc
Pathway Commons derived these pairs by rule from the database's reactions. Any PMIDs belong to those reactions, and may not test the pair.

HSD17B11 controls consumption of testosterone.
HSD17B11 controls production of androst-4-ene-3,17-dione.